Possible Homo sapiens genes, matched automatically to the figure's text: ABCC1, MARCKSL1, WLS, ABCA3, CCL2, IL6, SPACA9, SPG21, IL5, IL4, IL13, NEUROD1, TUBB4B, CXCL8, TNF, NT5E

Caption: Potential roles of the extracellular cAMP-adenosine pathway in the airways. Part of the cAMP formed in epithelial and smooth muscle cells is transported by ABCC/MRP transporters to the extracellular milieu, giving rise to extracellular adenosine, which in turn can modulate the airway immune response and bronchial reactivity.
Paper: Extracellular cAMP-Adenosine Pathway Signaling: A Potential Therapeutic Target in Chronic Inflammatory Airway Diseases. Enio Setsuo Arakaki Pacini, et al. Front Immunol. 2022;13:866097. PMC9038211, F2
Pathway figure: Extracellular cAMP-Adenosine Pathway Signaling: A Potential Therapeutic Target in Chronic Inflammatory Airway Diseases
